hsa-miR-548ar-5p
Homo sapiens, miRTarBase

Content: experimentally tested microRNA to target interactions; genes are those of the organism named

Weak evidence from HITS-CLIP, PMID 19536157 (4):
RYBP, SETD7, SDAD1, ZBTB37

Weak evidence from HITS-CLIP, PMID 23313552 (5):
AQP3 ITGB8 MKI67 PCGF5 SLC43A3

Weak evidence from HITS-CLIP, PMID 23706177 (1):
MTHFD1

Weak evidence from HITS-CLIP, PMID 23824327 (7):
CLDN16 CTCFL EBNA1BP2 KDM5A LYRM2 PLEKHG7 PRKG2

Weak evidence from HITS-CLIP, PMID 24906430 (1):
SMIM15

Weak evidence from HITS-CLIP, PMID 27418678 (3):
MYO18A, AKAP11, ZNF395

Weak evidence from PAR-CLIP, PMID 20371350 (31):
CLDN12, ZNF724, GRPEL2, LEPROT, MSANTD4, TNIP2, ZBTB43, CBX3, BMI1, KHSRP, YAP1, FOXK1, KIAA1586, MAP2K1, THRAP3, CCDC80, RCC2, ZWINT, MPZL1, TBC1D13, BACH1, HSP90AA1, PLAGL2, KIF3A, NHS,
SLC67A2, PRRC1, RAB8B, COMMD3-BMI1, BBS10, VDAC2

Weak evidence from PAR-CLIP, PMID 21572407 (51):
ABHD5, ACSM2B, ANGPTL3, ATP5MC3, CHEK2, CRNKL1, DR1, ENPP5, ESYT1, FAM135A, FAM53C, FOXN2, G3BP1, GIMAP4, GPC4, GPR27, H2BC5, HMGN2, HOXA13, HPRT1, KATNAL1, KLF7, KLHL28, KLRC3, KPNA1,
LIPA, MAP2K4, METTL8, MKLN1, PARP15, PCMTD1, PDE12, PEX7, PRELID1, PTBP1, PTP4A1, RGPD4, RPL7L1, SH3BGRL, SIK1, SIX4, SLC35D4, SLC5A3, SPC25, SPCS3, SYNCRIP, UBE2D2, UBE2H, WBP4, XIAP,
XKR9

Weak evidence from PAR-CLIP, PMID 22012620 (16):
- ARL13B (ARF like GTPase 13B)
- CCNB1 (cyclin B1)
- CSE1L (chromosome segregation 1 like)
- EFNA5 (ephrin A5)
- ETNK1 (ethanolamine kinase 1)
- FRY (FRY microtubule binding protein)
- GDE1 (glycerophosphodiester phosphodiesterase 1)
- HMBOX1 (homeobox containing 1)
- IKZF5 (IKAROS family zinc finger 5)
- PAFAH1B2 (platelet activating factor acetylhydrolase 1b catalytic subunit 2)
- PANX1 (pannexin 1)
- RAB32 (RAB32, member RAS oncogene family)
- RBM4B (RNA binding motif protein 4B)
- SHISA9 (shisa family member 9)
- SLC9A4 (solute carrier family 9 member A4)
- TMEM41B (transmembrane protein 41B)

Weak evidence from PAR-CLIP, PMID 22100165 (17):
FEM1C GTF2H5 MCC MRPS5 NECTIN3 NEK7 PLET1 PRPS1L1 PTCHD1 SAMD8 SEM1 TM6SF1 VLDLR ZDHHC21 ZNF207 ZNF562 ZNRF2

Weak evidence from PAR-CLIP, PMID 22291592 (1):
- ZBTB20 (zinc finger and BTB domain containing 20)

Weak evidence from PAR-CLIP, PMID 23446348 (16):
- DDIT4 (DNA damage inducible transcript 4)
- CYP20A1 (cytochrome P450 family 20 subfamily A member 1)
- NPM3 (nucleophosmin/nucleoplasmin 3)
- RSBN1 (round spermatid basic protein 1)
- LRRC55 (leucine rich repeat containing 55)
- ACTN4 (actinin alpha 4)
- BRIX1 (biogenesis of ribosomes BRX1)
- GRM5 (glutamate metabotropic receptor 5)
- ZNF154 (zinc finger protein 154)
- TM9SF3 (transmembrane 9 superfamily member 3)
- YOD1 (YOD1 deubiquitinase)
- ZNF711 (ZFX family zinc finger ZNF711)
- MTHFD2 (methylenetetrahydrofolate dehydrogenase (NADP+ dependent) 2, methenyltetrahydrofolate cyclohydrolase)
- POLR1B (RNA polymerase I subunit B)
- TRA2B (transformer 2 beta homolog)
- ANP32B (acidic nuclear phosphoprotein 32 family member B)

Weak evidence from PAR-CLIP, PMID 23592263 (20):
AGO2, ALG9, ANKEF1, CEP120, DDB1, ERH, FAM3C, GTPBP2, IL6ST, IPMK, KIF2C, KLHL11, MDFIC, MTMR6, PEG10, PHB2, SMAD5, XRCC6, YWHAE, ZBTB38

Weak evidence from PAR-CLIP, PMID 24398324 (14):
USP53, CLIP1, SMG1, CDK4, CDC50B, TRIM37, SPPL2A, SPRYD4, INHBA, PTBP2, CELSR3, UBE2D1, SVOP, CAPZA1

Weak evidence from PAR-CLIP, PMID 26701625 (6):
- PPP1R18 (protein phosphatase 1 regulatory subunit 18)
- NACC2 (NACC family member 2)
- SDE2 (spliceosome associated SDE2)
- UHMK1 (U2AF homology motif kinase 1)
- PKD1 (polycystin 1, transient receptor potential channel interacting)
- PTPN1 (protein tyrosine phosphatase non-receptor type 1)

Weak evidence from PAR-CLIP, PMID 27292025 (6):
- CDKL2 (cyclin dependent kinase like 2)
- CD47 (CD47 molecule)
- ZMPSTE24 (zinc metallopeptidase STE24)
- RDH11 (retinol dehydrogenase 11)
- RBMS2 (RNA binding motif single stranded interacting protein 2)
- TPRA1 (transmembrane protein adipocyte associated 1)
